EC 2.4.2.58: hydroxyproline O-arabinosyltransferase

Reaction catalysed:
- trans-4-hydroxy-L-prolyl-[protein] + UDP-beta-L-arabinofuranose = O-(beta-L-arabinofuranosyl)-trans-4-hydroxy-L-prolyl-[protein] + UDP + H(+)
Other names: HPAT
Comments:
- The enzyme, found in plants and mosses, catalyzes the O-arabinosylation of hydroxyprolines in hydroxyproline-rich glycoproteins.
- The enzyme acts on the first hydroxyproline in the motif Val-hydroxyPro-hydroxyPro-Ser.
Class: Transferases (EC 2.-.-.-) > Glycosyltransferases (EC 2.4.-.-) > Pentosyltransferases (EC 2.4.2.-)
Rhea reactions: trans-4-hydroxy-L-prolyl-[protein] + UDP-beta-L-arabinofuranose = O-(beta-L-arabinofuranosyl)-trans-4-hydroxy-L-prolyl-[protein] + UDP + H(+) (RHEA:49472)

Swiss-Prot proteins (7 in 4 organisms):
- Arabidopsis thaliana (Mouse-ear cress): HPAT1 (Q8W4E6), HPAT2 (Q494Q2), HPAT3 (Q9FY51)
- Lotus japonicus (Lotus corniculatus var. japonicus): PLENTY (A0A0A1H7M6)
- Medicago truncatula (Barrel medic) (Medicago tribuloides): RDN1 (E9KID2), RDN2 (G7LG31)
- Pisum sativum (Garden pea) (Lathyrus oleraceus): NOD3 (E9KID3)
